Reaction: formaldehyde + dimethylamine = H(+) + trimethylamine N-oxide
Mass and charge balanced.

The same reaction in each source database:
- KEGG: Trimethylamine N-oxide <=> Dimethylamine + Formaldehyde
- MetaCyc: H+ + trimethylamine N-oxide => dimethylamine + formaldehyde
- Rhea: trimethylamine N-oxide + H(+) = dimethylamine + formaldehyde
- ModelSEED: H+ + (CH3)3NO = Formaldehyde + (CH3)2NH

Names: trimethylamine-N-oxide formaldehyde-lyase; Trimethylamine-N-oxide formaldehyde-lyase; R02512; trimethylamine N-oxide aldolase; trimethylamine N-oxide demethylase; trimethylamine N-oxide formaldehyde-lyase; trimethylamine-N-oxide formaldehyde-lyase (dimethylamine-forming); trimethylamine-oxide aldolase
EC numbers: 4.1.2.32 (trimethylamine-oxide aldolase)
Source identifiers: KEGG R02512, MetaCyc TRIMETHYLAMINE-OXIDE-ALDOLASE-RXN, Rhea 20217, ModelSEED rxn01818
MetaNetX MNXR107555
